Organism: Bos taurus
Type: enzyme
EC: 2.1.4.1
General function: Amino acid transport and metabolism
Specific function: Catalyzes the biosynthesis of guanidinoacetate, the immediate precursor of creatine. Creatine plays a vital role in energy metabolism in muscle tissues. May play a role in embryonic and central nervous system development (By similarity).

Reactions:
L-Arginine + Glycine <=> Ornithine + Guanidoacetic acid
Glycine + L-Arginine <=> Guanidoacetic acid + Orotidylic acid

Associated metabolites:
Glycine; Guanidoacetic acid; Ornithine; L-Arginine

Pathways:
Amine and polyamine biosynthesis; Arginine and Proline Metabolism (SMP0087178); Creatine biosynthesis; Creatine from L-arginine and glycine: step 1/2; Glycine and Serine Metabolism (SMP0087245)

Protein: Glycine amidinotransferase, mitochondrial (gene GATM, UniProt Q2HJ74, BMDBP00556)